Regulon: His_leader regulon
Species: Vibrio splendidus LGP32
Database: RegPrecise 3
Biological process: Histidine biosynthesis
Regulator family: RF00514
Regulog: His_leader - Vibrionales
Regulator type: RNA regulatory element
Size: 8 genes in 1 operons
Method: comparative genomics reconstruction; positions are relative to the first gene's start codon

Regulated operons:
Operon hisG-hisD-hisC-hisB-hisH-hisA-hisF-hisI
  Element: TTCATCACCATCATC... at -172 (score 67.5)
  hisG (VS_2026): ATP phosphoribosyltransferase (EC 2.4.2.17)
  hisD (VS_2025): Histidinol dehydrogenase (EC 1.1.1.23)
  hisC (VS_2024): Histidinol-phosphate aminotransferase (EC 2.6.1.9)
  hisB (VS_2023): Histidinol-phosphatase (EC 3.1.3.15) / Imidazoleglycerol-phosphate dehydratase (EC 4.2.1.19)
  hisH (VS_2022): Imidazole glycerol phosphate synthase amidotransferase subunit (EC 2.4.2.-)
  hisA (VS_2021): Phosphoribosylformimino-5-aminoimidazole carboxamide ribotide isomerase (EC 5.3.1.16)
  hisF (VS_2020): Imidazole glycerol phosphate synthase cyclase subunit (EC 4.1.3.-)
  hisI (VS_2019): Phosphoribosyl-AMP cyclohydrolase (EC 3.5.4.19) / Phosphoribosyl-ATP pyrophosphatase (EC 3.6.1.31)
